A KEGG ortholog group

Functional classification:
  KEGG Orthology (KO) > Brite Hierarchies > Protein families: genetic information processing > Messenger RNA biogenesis
  Messenger RNA biogenesis > Eukaryotic type > mRNA degradation factors > Other degradation factors > RNases

Name of this ortholog: ribonuclease 11
KEGG ortholog K16633
Symbol: RNASE11
EC: 3.1.27.-

Genes in model organisms:
  Homo sapiens (human): RNASE11
  Mus musculus (house mouse): Rnase11
  Rattus norvegicus (rat): Rnase11

Cross-references:
  GO: 0004522

References:
  Cho S et al. The ribonuclease A superfamily of mammals and birds: identifying new members and tracing evolutionary histories. Genomics 85:208-20 (2005) doi:10.1016/j.ygeno.2004.10.008
